Organism: Rattus norvegicus
Source: CORUM 5.0

Subunits:
Gnrhr

Complex: Gnrhr homooligomer, agonist-induced